FAM133CP (Homo sapiens): relations recorded in Comparative Toxicogenomics Database

FAM133CP is affected by benzo[a]pyrene [PMID 27901495]; crocidolite asbestos [PMID 29523930]; cyclosporin A [PMID 27989131]; valproic acid [PMID 29154799].